Pathway figure: Illustration of the preparation and therapeutic mechanism of the GM/Hes@lipo "hydrogel dam" for mitigating the "inflammatory flood" during IVDD
Paper: PMC13254983
Candidate Homo sapiens genes, from OCR of the figure and alias matching: MMP13, ADAMTS5, ACAN, NLRP3, GSDMD, NOTCH1
